Organism: Cereibacter sphaeroides (strain ATCC 17025 / ATH 2.4.3) (Rhodobacter sphaeroides)

Sub-pathway: coproporphyrinogen-III from 5-aminolevulinate
Step 4 of 4: Uroporphyrinogen decarboxylase, gene hemE (Rsph17025_0550), UniProt A4WPZ2, EC 4.1.1.37
  uroporphyrinogen III + 4 H(+) = coproporphyrinogen III + 4 CO2 [RHEA:19865]
  Location: Cytoplasm
  Function: Catalyzes the decarboxylation of four acetate groups of uroporphyrinogen-III to yield coproporphyrinogen-III.
  Evidence for the pathway: by sequence model

Sub-pathway: protoporphyrinogen-IX from coproporphyrinogen-III (AdoMet route)
Step 1 of 1: Oxygen-independent coproporphyrinogen III oxidase, gene hemN (Rsph17025_0977), UniProt P95651, EC 1.3.98.3
  coproporphyrinogen III + 2 S-adenosyl-L-methionine = protoporphyrinogen IX + 2 5'-deoxyadenosine + 2 L-methionine + 2 CO2 [RHEA:15425]
  Cofactors: [4Fe-4S] cluster
  Location: Cytoplasm
  Function: Involved in the heme and chlorophyll biosynthesis. Catalyzes the anaerobic oxidative decarboxylation of propionate groups of rings A and B of coproporphyrinogen III to yield the vinyl groups in protoporphyrinogen IX.

Pathway: protoporphyrin-IX biosynthesis (porphyrin-containing compound metabolism) in Cereibacter sphaeroides (strain ATCC 17025 / ATH 2.4.3) (Rhodobacter sphaeroides).
